CPD1G-124 (cpd26566) in ModelSEED biochemistry

formula C62H111N5O8P, charge -1; SMILES CCCCCCCCCCCCCCCCCCC1CC1CCCCCCCCCCC1CC1CCCCCCCCCCCCCCCCCC(=O)OP(=O)([O-])OC[C@H]1O[C@@H](n2cnc3c(N)ncnc32)[C@H](O)[C@@H]1O; InChIKey WEZKVQUDSKEODW-VMDFNRFRSA-M

Synonyms: C52-alpha-meroacyl-adenylate

MetaCyc CPD1G-124

Formed in:
- ATP + a C52-alpha-meroacyl-[acp] <=> ADP + Phosphate + ACP + CPD1G-124 (rxn26646, EC 2.3.1.86)
- H2O + ATP + a C52-alpha-meroacyl-[acp] <=> PPi + ACP + CPD1G-124 (rxn42380)
Consumed in:
- H+ + CPD1G-124 + 2-carboxyl-cerotoyl-CoA <=> CoA + AMP + 2-carboxyl-cerotoyl-pks13 + alpha-meroacyl-pks13 (rxn26579, EC 2.1.1.-)
- H+ + RH + CPD1G-124 + 2-carboxyl-cerotoyl-CoA <=> CoA + CO2 + AMP + 3-oxo-C78-alpha-mycolate-pks13 (rxn46645)